Tubulin folding cofactor D (TBCD) cooperates with Dscam during neuronal morphogenesis.(A, B) Schemes of wild-type (A) and TBCD mutant (B) projection neurons
The roles of tubulin-folding cofactors in neuronal morphogenesis and disease. Misako Okumura, et al. Neural Regen Res. 2015 Sep;10(9):1388-1389. PMC4625494, Figure 1

Tubulin folding cofactor D (TBCD) cooperates with Dscam during neuronal morphogenesis.(A, B) Schemes of wild-type (A) and TBCD mutant (B) projection neurons. (A) The dendrite of a wild-type projection neuron targets a single glomerulus (black circle) in the antennal lobe (pink circles), and the axon elongates to the mushroom body (MB; gray circle) and the lateral horn (LH; gray circle). (B) The dendrite of a TBCD mutant projection neuron targets the correct glomerulus (black circle) and makes ectopic branches (white circle). The axon of the TBCD mutant projection neuron degenerates soon after eclosion. (C) Model for the downstream of Dscam. Dscam makes a complex with Dock, DSH3PX, and Wasp, affecting the actin cytoskeleton. The intracellular domain of Dscam interacts with TBCD, regulating microtubule dynamics. In human, PAK1 binds and phosphorylates TBCB. The Dock/Pak signaling pathway and tubulin-folding cofactors may coordinate with each other during neuronal morphogenesis.

Text mining of the figure suggests these Homo sapiens genes: TBCD, DSCAM, MB, WAS, TBCB
